taxiphyllin bioactivation (MetaCyc pathway)

1 reaction in ModelSEED biochemistry, ordered through shared intermediates.

1. H2O + Taxiphyllin <=> D-Glucose + HCN + p-Hydroxybenzaldehyde
  unnamed reaction, rxn48470

Classes: Cyanogenic Glucoside Degradation; Nitrogen Containing Glucoside Degradation; Nitrogen Containing Secondary Compound Degradation; Secondary Metabolite Degradation; Degradation/Utilization/Assimilation